N(2)-(1-hydroxy-2-oxopropyl)-GTP (cpd38116) in ModelSEED biochemistry

formula C13H16N5O16P3, charge -4; SMILES CC(=O)C(O)Nc1nc(O)c2ncn([C@@H]3O[C@H](COP(=O)([O-])OP(=O)([O-])OP(=O)([O-])[O-])[C@@H](O)[C@H]3O)c2n1; InChIKey FWHMENQXRRHGQH-OOPGLKBPSA-J

ChEBI 141570

Consumed in:
- N(2)-(1-hydroxy-2-oxopropyl)-GTP => GTP + 2-Oxopropanal (rxn54247)
- H2O + N(2)-(1-hydroxy-2-oxopropyl)-GTP => GTP + H+ + Lactate (rxn54256)